Pathway figure: Model proposing ROCK inhibition mediates morphological shift and neurite outgrowth-promoting property of OECs
Paper: ROCK Inhibitor Y27632 Induced Morphological Shift and Enhanced Neurite Outgrowth-Promoting Property of Olfactory Ensheathing Cells via YAP-Dependent Up-Regulation of L1-CAM. Yijian Li, et al. Front Cell Neurosci. 2018;12:489. PMC6297255, Figure 8
Automatic matches of the figure's words to Homo sapiens gene names (unchecked): RHOA, L1CAM, TGFBR1, TGFBR2

Caption: Model proposing ROCK inhibition mediates morphological shift and neurite outgrowth-promoting property of OECs. Left: Activated RhoA/ROCK pathway maintains the integrity of F-actin fiber cytoskeleton, which triggers YAP nuclear shuttling. Nuclear YAP upregulates integrin, activates integrin-focal adhesion (FA) signaling and results in flattened shape of OECs. Right: inhibition of ROCK pathway disrupts F-actin fiber cytoskeleton, which excludes nuclear YAP to cytoplasm. YAP cytoplasmic shuttling shifts OECs towards process-bearing shape, upregulates L1-CAM and enhances neurite outgrowth-promoting property of OECs.
